Automatic matches of the figure's words to Homo sapiens gene names (unchecked): APC, TSC1, TSC2, RHEB

Caption: Dynamic changes occur in T cell metabolism upon T cell activation, highlighting the shift from OXPHOS to glycolysis during activation. This metabolic reprogramming supports the rapid proliferation and increased functionality of effector T cells in response to inflammatory signals. Resting T cells, shown on the left side, predominantly utilize OXPHOS as their main energy source, relying on the mitochondria for efficient ATP production in a low-energy demand state. On the right side, activated T cells exhibit a metabolic shift towards glycolysis, which enables T cells to generate ATP more rapidly to meet the increased energy demands of proliferation and effector functions
Paper: Metabolic reprogram and T cell differentiation in inflammation: current evidence and future perspectives. Yuxin Shi, et al. Cell Death Discov. 2025;11(NA). PMC11953409, F1
Pathway figure: Metabolic pathway shifts in T cells
